Pathway figure: TNF-induced necroptosis occurs when upstream pro-survival and pro-apoptotic pathways are inhibited
Paper: Rare catastrophes and evolutionary legacies: human germline gene variants in MLKL and the necroptosis signalling pathway. Sarah E. Garnish, et al. Biochem Soc Trans. 2022 Feb 28;50(1):529-539. PMC9022980, F1
Text mining of the figure suggests these Homo sapiens genes: TNF, TRADD, RIPK1, TRAF2, C2, RIPK3, FADD

Caption: (A) The binding of TNF to TNFR1 stimulates downstream nuclear factor-κB activation and other pro-survival, proinflammatory signals. (B) When cIAP1/2 activity is low, signalling is diverted to the formation of a death-induced signalling complex termed Complex II (a/b). This physically distinct complex is variably composed of TRADD, FADD, RIPK1, RIPK3 and the apoptosis initiator Caspase-8. (C) Necroptosis is activated when cellular conditions curb Caspase-8 activity and favour the assembly of RIPK1 and RIPK3, via their RIP Homotypic Interaction Motif (RHIM) domains, into a high molecular mass complex termed the necrosome. Here, RIPK3 is activated by autophosphorylation and MLKL is recruited and phosphorylated by RIPK3. MLKL dissociates from RIPK3 and oligomerised MLKL is trafficked to biological membrane [,]. The precise molecular events that lead to lytic permeabilization of the cell are still a matter of contention []. Sites of some selected published human germline mutations shown to be associated with human disease due to gain (red) or loss/reduction in function (green) are shown.
